iAT_PLT_636: Proline Metabolism
Organism: Homo sapiens
6 reactions and 4 genes.

1. L-Arginine,NADPH:oxygen oxidoreductase (N-(omega)-hydroxyarginine-forming), EC 1.14.13.39
   L-Arginine + H+ + NADPH + O2 -> H2O + NADP+ + N-(omega)-Hydroxyarginine  (cytosol)
   Genes: NOS2 or NOS3
   MetaNetX MNXR102006

2. Nitric Oxide Synthase (NO forming), EC 1.14.13.39
   NADPH + 2 N-(omega)-Hydroxyarginine + 2 O2 -> 2 L-Citrulline + 2 H2O + H+ + NADP+ + 2 Nitric oxide  (cytosol)
   Genes: NOS2 or NOS3
   MetaNetX MNXR102007

3. L glutamate 5 semialdehyde dehydratase  reversible  mitochondrial
   L-Glutamate 5-semialdehyde <-> 1-Pyrroline-5-carboxylate + H2O + H+  (mitochondria)
   Rhea 28237, 28234; KEGG R03314; MetaNetX MNXR99897

4. Pyrroline-5-carboxylate reductase (m), EC 1.5.1.2, 1.5.99.8
   1-Pyrroline-5-carboxylate + 2 H+ + NADH -> NAD+ + L-Proline  (mitochondria)
   Genes: PYCR1
   Rhea 14106, 14105; KEGG R01248; MetaNetX MNXR102303

5. Proline dehydrogenase (m), EC 1.5.-.-, 1.5.99.8
   FAD + L-Proline -> 1-Pyrroline-5-carboxylate + FADH2 + H+  (mitochondria)
   Genes: PRODH
   Rhea 26124, 26127; KEGG R10507; MetaNetX MNXR103187

6. Pyrroline-5-carboxylate reductase, mitochondria, EC 1.5.1.2
   1-Pyrroline-5-carboxylate + 2 H+ + NADPH -> NADP+ + L-Proline  (mitochondria)
   Genes: PYCR1
   Rhea 14111, 14112; KEGG R01251; MetaNetX MNXR102302

Genes: PRODH, PYCR1, NOS2, NOS3